Taar7e (MGI:MGI:3527445)
Organism: Mus musculus
Type: Gene Ontology causal activity model

Annotated activities:
- Taar7e has G protein-coupled amine receptor activity [automatically integrated combinatorial: PMID 15718104]
- Taar7e acts causally upstream of or within G protein-coupled receptor signaling pathway [automatically integrated combinatorial: PMID 15718104]
Other statements:
- Taar7e (located in membrane) [automatically integrated combinatorial: PMID 15718104]